Organism: Homo sapiens
Source: UniProt family, family

Members (2):
- RSPH4A, RSPH6A

Category: Flagellar radial spoke RSP4/6